Mitochondrial pathway: Amino acid metabolism
Species: Homo sapiens
Database: MitoCarta3.0 (Rath et al. 2021, PMID:33174596)
Parent terms: is a Metabolism
Child terms with annotated genes: Branched-chain amino acid metabolism (25); Branched-chain amino acid dehydrogenase complex (6); Lysine metabolism (16); Glycine metabolism (15); Glycine cleavage system (4); GABA metabolism (7); Proline metabolism (6); Glyoxylate metabolism (8); Glutamate metabolism (8); Urea cycle (7); Serine metabolism (5); Kynurenine metabolism (3); Catechol metabolism (3)

Members (5):
- DGLUCY (D-glutamate cyclase): (matrix)
- AGMAT (agmatinase (putative)): (matrix)
- SUGCT (succinyl-CoA:glutarate-CoA transferase): (matrix)
- ARG2 (arginase 2): (matrix)
- SLC25A21 (solute carrier family 25 member 21): (inner membrane)

Further genes annotated to more specific terms (85):
- AADAT (aminoadipate aminotransferase)
- AASS (aminoadipate-semialdehyde synthase)
- ABAT (4-aminobutyrate aminotransferase)
- ACAA2 (acetyl-CoA acyltransferase 2)
- ACAD8 (acyl-CoA dehydrogenase family member 8)
- ACADSB (acyl-CoA dehydrogenase short/branched chain)
- ACAT1 (acetyl-CoA acetyltransferase 1)
- ADHFE1 (alcohol dehydrogenase iron containing 1)
- AGXT (alanine--glyoxylate aminotransferase)
- AGXT2 (alanine--glyoxylate aminotransferase 2)
- AKR7A2 (aldo-keto reductase family 7 member A2)
- ALDH18A1 (aldehyde dehydrogenase 18 family member A1)
- ALDH4A1 (aldehyde dehydrogenase 4 family member A1)
- ALDH5A1 (aldehyde dehydrogenase 5 family member A1)
- ALDH6A1 (aldehyde dehydrogenase 6 family member A1)
- ALDH7A1 (aldehyde dehydrogenase 7 family member A1)
- ALDH9A1 (aldehyde dehydrogenase 9 family member A1)
- AMT (aminomethyltransferase)
- ASPNAT (aspartate N-acetyltransferase)
- AUH (AU RNA binding methylglutaconyl-CoA hydratase)
- BCAT2 (branched chain amino acid transaminase 2)
- BCKDHA (branched chain keto acid dehydrogenase E1 subunit alpha)
- BCKDHB (branched chain keto acid dehydrogenase E1 subunit beta)
- BCKDK (branched chain keto acid dehydrogenase kinase)
- CA5A (carbonic anhydrase 5A)
- CA5B (carbonic anhydrase 5B)
- CHDH (choline dehydrogenase)
- COMT (catechol-O-methyltransferase)
- CPS1 (carbamoyl-phosphate synthase 1)
- DBT (dihydrolipoamide branched chain transacylase E2)
- DHTKD1 (dehydrogenase E1 and transketolase domain containing 1)
- DLD (dihydrolipoamide dehydrogenase)
- DLST (dihydrolipoamide S-succinyltransferase)
- DMGDH (dimethylglycine dehydrogenase)
- ECHS1 (enoyl-CoA hydratase, short chain 1)
- ETFA (electron transfer flavoprotein subunit alpha)
- ETFB (electron transfer flavoprotein subunit beta)
- ETFDH (electron transfer flavoprotein dehydrogenase)
- GCAT (glycine C-acetyltransferase)
- GCDH (glutaryl-CoA dehydrogenase)
- GCSH (glycine cleavage system protein H)
- GLDC (glycine decarboxylase)
- GLS (glutaminase)
- GLS2 (glutaminase 2)
- GLUD1 (glutamate dehydrogenase 1)
- GLUD2 (glutamate dehydrogenase 2)
- GLYAT (glycine-N-acyltransferase)
- GOT2 (glutamic-oxaloacetic transaminase 2)
- GPT2 (glutamic--pyruvic transaminase 2)
- GRHPR (glyoxylate and hydroxypyruvate reductase)
- HADH (hydroxyacyl-CoA dehydrogenase)
- HADHA (hydroxyacyl-CoA dehydrogenase trifunctional multienzyme complex subunit alpha)
- HADHB (hydroxyacyl-CoA dehydrogenase trifunctional multienzyme complex subunit beta)
- HIBADH (3-hydroxyisobutyrate dehydrogenase)
- HIBCH (3-hydroxyisobutyryl-CoA hydrolase)
- HMGCL (3-hydroxy-3-methylglutaryl-CoA lyase)
- HOGA1 (4-hydroxy-2-oxoglutarate aldolase 1)
- HSD17B10 (hydroxysteroid 17-beta dehydrogenase 10)
- IVD (isovaleryl-CoA dehydrogenase)
- KMO (kynurenine 3-monooxygenase)
- KYAT3 (kynurenine aminotransferase 3)
- LDHB (lactate dehydrogenase B)
- MAOA (monoamine oxidase A)
- MAOB (monoamine oxidase B)
- MCCC1 (methylcrotonyl-CoA carboxylase subunit 1)
- MCCC2 (methylcrotonyl-CoA carboxylase subunit 2)
- NAGS (N-acetylglutamate synthase)
- OAT (ornithine aminotransferase)
- OTC (ornithine transcarbamylase)
- PPM1K (protein phosphatase, Mg2+/Mn2+ dependent 1K)
- PRODH (proline dehydrogenase 1)
- PRODH2 (proline dehydrogenase 2)
- PYCR1 (pyrroline-5-carboxylate reductase 1)
- PYCR2 (pyrroline-5-carboxylate reductase 2)
- SARDH (sarcosine dehydrogenase)
- SDSL (serine dehydratase like)
- SFXN1 (sideroflexin 1)
- SFXN3 (sideroflexin 3)
- SHMT2 (serine hydroxymethyltransferase 2)
- SLC25A12 (solute carrier family 25 member 12)
- SLC25A13 (solute carrier family 25 member 13)
- SLC25A15 (solute carrier family 25 member 15)
- SLC25A29 (solute carrier family 25 member 29)
- SLC25A38 (solute carrier family 25 member 38)
- SLC25A44 (solute carrier family 25 member 44)
